Emodin
Homo sapiens, Comparative Toxicogenomics Database, MeSH D004642

Emodin results in decreased expression of mRNA:
- ACTA1, AKT1, BAG5, BFAR, CANX, CCNB2, CDK13, CDK4, CELSR3, CTSD, DHFR, EIF2B1, GSTM3, HACD3, ITPR1, KRT19, MACF1, MAPT, PDCL, PRKCD, RAF1, RB1, RHOA, ROCK1, ROCK2, SAE1, STIP1, TAOK3, TBCC, TUBB3, TXNL4B, TXNRD1, VDAC1 (PMID 16045814)
- BCL2, BIRC5, MCL1, VEGFA (PMID 23848338)
- DCT, TYRP1 (PMID 26972667)
- HNF4A, UGT2B7 (PMID 32538071)
- MELK (PMID 36893906)

Emodin results in increased expression of mRNA:
- ATM, DNAJB1, E2F5, EI24, FOXO1, GAS2, GPX1, NFKBIA, PIK3C3, PPM1D, PRDX6, RCN2, ST8SIA1, SUPT20H, TRAF2 (PMID 16045814)
- CYP1A1, CYP1B1 (PMID 11502733)
- HMOX1, NQO1 (PMID 34875353)
- NR1H3 (PMID 26972667)

Emodin results in decreased activity of protein:
- CYP1A1, CYP1A2, CYP1B1, CYP2C9, SULT1A1 (PMID 27633141)
- AKR1B10, AKR1C3, AKR7A3, CBR1 (PMID 35065925)
- CYP2C19, CYP2D6, CYP3A4 (PMID 33438235)
- SLC22A6, SLC22A8 (PMID 29045746)
- TYR (PMID 26972667)

Emodin results in decreased expression of protein:
- BCL2, BIRC5, MCL1, PECAM1, VEGFA (PMID 23848338)
- DCT, MITF, TYRP1 (PMID 26972667)
- HNF4A, UGT2B7 (PMID 32538071)
- MELK (PMID 36893906)

Emodin results in increased expression of protein:
- CASP3, PTPN6 (PMID 23848338)
- CYP1A1, CYP1B1 (PMID 11502733)
- FAS, FASLG (PMID 27032576)
- H2AX (PMID 34492313)
- NR1H3 (PMID 26972667)
- PPARG (PMID 25448808)

Emodin results in decreased phosphorylation of protein:
- AKT1, MAPK1, MAPK3 (PMID 27032576)
- JAK1, JAK2, SRC (PMID 23848338)

Emodin results in increased activity of protein:
- CASP3, PARP1 (PMID 23848338)
- ESR1, ESR2 (PMID 19161236)
- CASP8 (PMID 27032576)
- TOP2A (PMID 20855424)

Emodin results in increased phosphorylation of protein:
- MAPK1, MAPK3 (PMID 26972667)
- ATM (PMID 20855424)

Emodin affects the expression of protein:
- BAX, BCL2 (PMID 27032576)

Emodin results in increased cleavage of protein:
- CASP3, PARP1 (PMID 27032576)

Emodin results in increased degradation of protein:
- BID (PMID 27032576)

Emodin results in increased expression of protein modified form:
- H2AX (PMID 20855424)

Emodin affects the localization of protein:
- STAT3 (PMID 23848338)

Interactions in context:
- Emodin inhibits the reaction [ABCB1 protein results in increased transport of Digoxin] (PMID 24380838)
- Emodin inhibits the reaction [Epinephrine results in increased activity of ADRB2 protein] (PMID 30155694)
- Emodin binds to and results in increased activity of AHR protein (PMID 14644660)
- [Arsenic Trioxide co-treated with IFNA2 protein co-treated with Docosahexaenoic Acids co-treated with Emodin] results in decreased expression of AKT1 protein (PMID 17077332)
- Emodin inhibits the reaction [IL6 protein results in increased phosphorylation of AKT1 protein] (PMID 23848338)
- SB 203580 promotes the reaction [Emodin results in decreased phosphorylation of AKT1 protein] (PMID 27032576)
- U 0126 promotes the reaction [Emodin results in decreased phosphorylation of AKT1 protein] (PMID 27032576)
- Emodin inhibits the reaction [cobaltous chloride results in increased expression of AR protein] (PMID 23212659)
- 2-(4-morpholinyl)-8-phenyl-4H-1-benzopyran-4-one affects the reaction [Emodin affects the expression of BAX protein] (PMID 27032576)
- SB 203580 affects the reaction [Emodin affects the expression of BAX protein] (PMID 27032576)
- U 0126 affects the reaction [Emodin affects the expression of BAX protein] (PMID 27032576)
- 2-(4-morpholinyl)-8-phenyl-4H-1-benzopyran-4-one affects the reaction [Emodin affects the expression of BCL2 protein] (PMID 27032576)
- SB 203580 affects the reaction [Emodin affects the expression of BCL2 protein] (PMID 27032576)
- U 0126 affects the reaction [Emodin affects the expression of BCL2 protein] (PMID 27032576)
- 2-(4-morpholinyl)-8-phenyl-4H-1-benzopyran-4-one promotes the reaction [Emodin results in increased degradation of BID protein] (PMID 27032576)
- SB 203580 promotes the reaction [Emodin results in increased degradation of BID protein] (PMID 27032576)
- 2-(4-morpholinyl)-8-phenyl-4H-1-benzopyran-4-one promotes the reaction [Emodin results in increased cleavage of CASP3 protein] (PMID 27032576)
- 2-chloro-5-nitrobenzanilide inhibits the reaction [Emodin results in increased activity of CASP3 protein] (PMID 25448808)
- Emodin results in increased cleavage of and results in increased activity of CASP3 protein (PMID 25448808)
- SB 203580 inhibits the reaction [Emodin results in increased cleavage of CASP3 protein] (PMID 27032576)
- U 0126 promotes the reaction [Emodin results in increased cleavage of CASP3 protein] (PMID 27032576)
- 2-(4-morpholinyl)-8-phenyl-4H-1-benzopyran-4-one promotes the reaction [Emodin results in increased activity of CASP8 protein] (PMID 27032576)
- SB 203580 promotes the reaction [Emodin results in increased activity of CASP8 protein] (PMID 27032576)
- U 0126 promotes the reaction [Emodin results in increased activity of CASP8 protein] (PMID 27032576)
- Emodin promotes the reaction [Cisplatin results in decreased activity of CAT protein] (PMID 22271272)
- Emodin inhibits the reaction [CCL26 protein binds to and results in increased activity of CCR3 protein] (PMID 37788752)
- [Arsenic Trioxide co-treated with IFNA2 protein co-treated with Docosahexaenoic Acids co-treated with Emodin] results in decreased expression of COPS5 protein (PMID 17077332)
- Emodin inhibits the reaction [Tetrachlorodibenzodioxin results in increased expression of CYP1A1 mRNA] (PMID 17012224)
- [CYP1A2 protein co-treated with Acetylcysteine] results in increased metabolism of Emodin metabolite (PMID 27989148)
- CYP1A2 protein results in increased hydroxylation of Emodin (PMID 30672276)
- CYP1A2 protein results in increased oxidation of Emodin (PMID 27989148)
- [CYP2C19 protein co-treated with Acetylcysteine] results in increased metabolism of Emodin metabolite (PMID 27989148)
- CYP2C19 protein results in increased oxidation of Emodin (PMID 27989148)
- CYP3A4 protein affects the susceptibility to Emodin (PMID 34875353)
- [CYP3A4 protein co-treated with Acetylcysteine] results in increased metabolism of Emodin metabolite (PMID 27989148)
- CYP3A4 protein results in increased hydroxylation of Emodin (PMID 30672276)
- CYP3A4 protein results in increased oxidation of Emodin (PMID 27989148)
- CYP3A5 protein results in increased hydroxylation of Emodin (PMID 30672276)
- 2-(4-morpholinyl)-8-phenyl-4H-1-benzopyran-4-one promotes the reaction [Emodin results in increased expression of FAS protein] (PMID 27032576)
- U 0126 promotes the reaction [Emodin results in increased expression of FAS protein] (PMID 27032576)
- 2-(4-morpholinyl)-8-phenyl-4H-1-benzopyran-4-one promotes the reaction [Emodin results in increased expression of FASLG protein] (PMID 27032576)
- SB 203580 promotes the reaction [Emodin results in increased expression of FASLG protein] (PMID 27032576)
- U 0126 promotes the reaction [Emodin results in increased expression of FASLG protein] (PMID 27032576)
- Emodin promotes the reaction [Cisplatin results in decreased activity of GSR protein] (PMID 22271272)
- Emodin inhibits the reaction [Tetradecanoylphorbol Acetate results in increased expression of GSTP1 mRNA] (PMID 15313406)
- Emodin inhibits the reaction [TNF protein results in increased expression of GSTP1 mRNA] (PMID 15313406)
- TOP2A affects the reaction [Emodin results in increased expression of H2AX protein modified form] (PMID 20855424)
- Emodin inhibits the reaction [Niacin results in increased activity of HCAR2 protein] (PMID 30155694)
- HNF4A gene SNP affects the glucuronidation of Emodin (PMID 32538071)
- Emodin inhibits the reaction [Histamine results in increased activity of HRH1 protein] (PMID 30155694)
- [Arsenic Trioxide co-treated with IFNA2 protein co-treated with Docosahexaenoic Acids co-treated with Emodin] results in decreased expression of JUND protein (PMID 17077332)
- Emodin inhibits the reaction [IL6 protein results in increased phosphorylation of JAK1 protein] (PMID 23848338)
- Emodin inhibits the reaction [IL6 protein results in increased phosphorylation of JAK2 protein] (PMID 23848338)
- Emodin inhibits the reaction [IL6 protein results in increased phosphorylation of STAT3 protein] (PMID 23848338)
- [Emodin co-treated with cobaltous chloride] results in increased expression of LRP1 protein (PMID 23212659)
- [2-(2-amino-3-methoxyphenyl)-4H-1-benzopyran-4-one co-treated with T0901317] inhibits the reaction [Emodin results in increased phosphorylation of MAPK1 protein] (PMID 26972667)
- 2-(2-amino-3-methoxyphenyl)-4H-1-benzopyran-4-one inhibits the reaction [Emodin results in increased phosphorylation of MAPK1 protein] (PMID 26972667)
- 2-(4-morpholinyl)-8-phenyl-4H-1-benzopyran-4-one promotes the reaction [Emodin results in decreased phosphorylation of MAPK1 protein] (PMID 27032576)
- Acetylcysteine inhibits the reaction [Emodin promotes the reaction [Arsenic Trioxide results in increased phosphorylation of and results in increased activity of MAPK14 protein]] (PMID 14729614)
- Emodin promotes the reaction [Arsenic Trioxide results in increased phosphorylation of and results in increased activity of MAPK14 protein] (PMID 14729614)
- [2-(2-amino-3-methoxyphenyl)-4H-1-benzopyran-4-one co-treated with T0901317] inhibits the reaction [Emodin results in increased phosphorylation of MAPK3 protein] (PMID 26972667)
- 2-(2-amino-3-methoxyphenyl)-4H-1-benzopyran-4-one inhibits the reaction [Emodin results in increased phosphorylation of MAPK3 protein] (PMID 26972667)
- 2-(4-morpholinyl)-8-phenyl-4H-1-benzopyran-4-one promotes the reaction [Emodin results in decreased phosphorylation of MAPK3 protein] (PMID 27032576)
- 2-(4-morpholinyl)-8-phenyl-4H-1-benzopyran-4-one promotes the reaction [Emodin results in increased cleavage of PARP1 protein] (PMID 27032576)
- SB 203580 inhibits the reaction [Emodin results in increased cleavage of PARP1 protein] (PMID 27032576)
- [U 0126 co-treated with Emodin] results in increased cleavage of PARP1 protein (PMID 27032576)
- U 0126 inhibits the reaction [Emodin results in increased cleavage of PARP1 protein] (PMID 27032576)
- Emodin results in increased stability of and results in increased expression of PPARG mRNA (PMID 25448808)
- PTPN6 mutant form inhibits the reaction [Emodin results in decreased phosphorylation of and results in decreased activity of STAT3 protein] (PMID 23848338)
- 2-(2-amino-3-methoxyphenyl)-4H-1-benzopyran-4-one promotes the reaction [Emodin inhibits the reaction [TNF protein results in increased secretion of SERPINE1 protein]] (PMID 14534369)
- Emodin inhibits the reaction [TNF protein results in increased secretion of SERPINE1 protein] (PMID 14534369)
- Emodin promotes the reaction [2-(2-amino-3-methoxyphenyl)-4H-1-benzopyran-4-one inhibits the reaction [TNF protein results in increased secretion of SERPINE1 protein]] (PMID 14534369)
- Emodin results in decreased phosphorylation of and results in decreased activity of STAT3 protein (PMID 23848338)
- pervanadate inhibits the reaction [Emodin results in decreased phosphorylation of and results in decreased activity of STAT3 protein] (PMID 23848338)
- Emodin inhibits the reaction [TOP2A results in increased hydrolysis of Adenosine Triphosphate] (PMID 20855424)
- UGT1A1 protein results in increased glucuronidation of Emodin (PMID 14557274)
- UGT1A10 protein results in increased glucuronidation of Emodin (PMID 14557274)
- UGT1A7 protein results in increased glucuronidation of Emodin (PMID 14557274)
- UGT1A8 protein results in increased glucuronidation of Emodin (PMID 14557274)
- UGT1A9 protein results in increased glucuronidation of Emodin (PMID 14557274, 24854283)
- UGT2B15 protein results in increased metabolism of Emodin (PMID 7835232)

Effects on cell and tissue processes:
- Emodin results in increased apoptotic chromosome condensation, in Liver, Epithelial Cells, Cell Line, Transformed (PMID 34492313)
- Acetylcysteine inhibits the reaction [Emodin promotes the reaction [Arsenic Trioxide results in increased apoptotic process]], in HeLa Cells (PMID 14729614)
- Emodin promotes the reaction [Arsenic Trioxide results in increased apoptotic process], in HeLa Cells (PMID 14729614)
- Emodin promotes the reaction [Doxorubicin results in increased apoptotic process], in Hep G2 Cells (PMID 23848338)
- Emodin promotes the reaction [Paclitaxel results in increased apoptotic process], in Hep G2 Cells (PMID 23848338)
- Emodin results in increased apoptotic process, in Hep G2 Cells (PMID 27032576)
- Emodin results in increased apoptotic process, in Liver, Cell Line (PMID 34875353)
- NFKBIA protein affects the reaction [Emodin promotes the reaction [Arsenic Trioxide results in increased apoptotic process]], in HeLa Cells (PMID 14729614)
- SB 203580 inhibits the reaction [Emodin results in increased apoptotic process], in Hep G2 Cells (PMID 27032576)
- [Ascorbic Acid co-treated with Emodin] results in decreased cell growth, in Bone and Bones, Cell Line, Tumor (PMID 23212659)
- [Ascorbic Acid co-treated with Emodin] results in decreased cell growth, in Colon, Cell Line, Tumor (PMID 23212659)
- [Ascorbic Acid co-treated with Emodin] results in decreased cell growth, in A549 Cells (PMID 23212659)
- [Ascorbic Acid co-treated with Emodin] results in decreased cell growth, in Prostate, Cell Line, Tumor (PMID 23212659)
- Ascorbic Acid promotes the reaction [Emodin results in decreased cell growth], in Prostate, Cell Line, Tumor (PMID 23212659)
- Emodin results in decreased cell growth, in Prostate, Cell Line, Tumor (PMID 23212659)
- Emodin results in decreased cell growth, in A549 Cells (PMID 23212659)
- Emodin results in decreased cell growth, in Colon, Cell Line, Tumor (PMID 23212659)
- Emodin results in decreased cell growth, in Bone and Bones, Cell Line, Tumor (PMID 23212659)
- Emodin promotes the reaction [Arsenic Trioxide results in decreased cell population proliferation], in HeLa Cells (PMID 14729614)
- Emodin results in decreased cell population proliferation, in Hep G2 Cells (PMID 23848338, 27032576)
- Emodin results in decreased cell population proliferation, in Hepatocytes, Cell Line, Tumor (PMID 23848338)
- SB 203580 inhibits the reaction [Emodin results in decreased cell population proliferation], in Hep G2 Cells (PMID 27032576)
- STAT3 mutant form inhibits the reaction [Emodin results in decreased cell population proliferation], in Hep G2 Cells (PMID 23848338)
- Tetradecanoylphorbol Acetate inhibits the reaction [Emodin promotes the reaction [Arsenic Trioxide results in decreased cell population proliferation]], in HeLa Cells (PMID 14729614)
- Emodin inhibits the reaction [Cisplatin results in decreased cell redox homeostasis], in Kidney, HEK293 Cells (PMID 22271272)
- Emodin inhibits the reaction [[Cisplatin results in decreased cell redox homeostasis] which results in decreased abundance of Antioxidants], in Kidney, HEK293 Cells (PMID 22271272)
- Emodin affects cellular calcium ion homeostasis, in Liver, Cell Line (PMID 34875353)
- Emodin affects cellular calcium ion homeostasis, in Hepatocytes, Cell Line, Transformed (PMID 34875353)
- [Emodin affects cellular calcium ion homeostasis] which results in increased abundance of Calcium, in Liver, Cell Line (PMID 34875353)
- [Emodin affects cellular calcium ion homeostasis] which results in increased abundance of Calcium, in Hepatocytes, Cell Line, Transformed (PMID 34875353)
- benzyloxycarbonylvalyl-alanyl-aspartyl fluoromethyl ketone inhibits the reaction [Emodin results in decreased cellular metabolic process], in Liver, Epithelial Cells, Cell Line, Transformed (PMID 34492313)
- Emodin affects cellular metabolic process, in HCT116 Cells (PMID 36343798)
- Emodin affects cellular metabolic process, in Intestine, Large, Cell Line, Tumor (PMID 36343798)
- Emodin metabolite results in decreased cellular metabolic process, in Liver, Epithelial Cells, Cell Line, Transformed (PMID 34492313)
- Emodin results in decreased cellular metabolic process, in Hep G2 Cells (PMID 34492313)
- Emodin results in decreased cellular metabolic process, in Liver, Epithelial Cells, Cell Line, Transformed (PMID 34492313)
- Emodin results in decreased cellular metabolic process, in Breast, Cell Line, Tumor (PMID 36893906)
- Emodin results in decreased cellular metabolic process, in MCF-7 Cells (PMID 36893906)
- Emodin affects DNA catabolic process, endonucleolytic, in Breast, Cell Line, Tumor, Cell Nucleus (PMID 36893906)
- Emodin affects DNA catabolic process, endonucleolytic, in MCF-7 Cells, Cell Nucleus (PMID 36893906)
- [Emodin affects DNA catabolic process, endonucleolytic] which results in increased expression of H2AX protein, in Breast, Cell Line, Tumor, Cell Nucleus (PMID 36893906)
- [Emodin affects DNA catabolic process, endonucleolytic] which results in increased expression of H2AX protein, in MCF-7 Cells, Cell Nucleus (PMID 36893906)
- [[2,3,5,4'-tetrahydroxystilbene-2-O-beta-D-glucopyranoside co-treated with NADP] affects emodin metabolic process] which results in decreased hydroxylation of Emodin, in Microsomes, Liver (PMID 36332690)
- Emodin promotes the reaction [Cisplatin results in decreased glutathione derivative biosynthetic process], in Kidney, HEK293 Cells (PMID 22271272)
- Emodin inhibits the reaction [Cisplatin affects glutathione metabolic process], in Kidney, HEK293 Cells (PMID 22271272)
- Emodin inhibits the reaction [[Cisplatin affects glutathione metabolic process] which results in decreased abundance of Glutathione], in Kidney, HEK293 Cells (PMID 22271272)
- Emodin results in decreased melanin biosynthetic process, in Epidermis, Melanocytes, Cells, Cultured (PMID 26972667)
- NR1H3 mutant form inhibits the reaction [Emodin results in decreased melanin biosynthetic process], in Epidermis, Melanocytes, Cells, Cultured (PMID 26972667)
- Emodin results in decreased melatonin metabolic process, in Microsomes, Liver (PMID 27633141)
- Emodin results in decreased melatonin metabolic process, in Liver, Cytosol (PMID 27633141)
- Emodin results in decreased melatonin metabolic process, in Hepatocytes, Cells, Cultured (PMID 27633141)
- Emodin affects mitotic cell cycle process, in Breast, Cell Line, Tumor (PMID 36893906)
- Emodin affects mitotic cell cycle process, in MCF-7 Cells (PMID 36893906)
- [Emodin affects mitotic cell cycle process] which affects mitotic S phase, in Breast, Cell Line, Tumor (PMID 36893906)
- [Emodin affects mitotic cell cycle process] which results in increased mitotic S phase, in MCF-7 Cells (PMID 36893906)
- Emodin promotes the reaction [Cisplatin results in increased negative regulation of glutathione peroxidase activity], in Kidney, HEK293 Cells (PMID 22271272)
- Emodin promotes the reaction [Cisplatin results in increased negative regulation of superoxide dismutase activity], in Kidney, HEK293 Cells (PMID 22271272)
- Emodin results in decreased nucleus organization, in Liver, Epithelial Cells, Cell Line, Transformed, Cell Nucleus (PMID 34492313)
- 2-chloro-5-nitrobenzanilide inhibits the reaction [Emodin results in increased positive regulation of apoptotic process], in Kidney Tubules, Proximal, Epithelial Cells, Cell Line (PMID 25448808)
- Emodin results in increased positive regulation of apoptotic process, in Kidney Tubules, Proximal, Epithelial Cells, Cell Line (PMID 25448808)
- Emodin results in decreased positive regulation of mitochondrial membrane potential, in Kidney Tubules, Proximal, Epithelial Cells, Cell Line (PMID 25448808)
- 2-chloro-5-nitrobenzanilide inhibits the reaction [Emodin results in increased positive regulation of release of cytochrome c from mitochondria], in Kidney Tubules, Proximal, Epithelial Cells, Cell Line (PMID 25448808)
- Emodin results in increased positive regulation of release of cytochrome c from mitochondria, in Kidney Tubules, Proximal, Epithelial Cells, Cell Line (PMID 25448808)
- Acetylcysteine inhibits the reaction [Emodin analog results in increased reactive oxygen species biosynthetic process], in K562 Cells (PMID 26169035)
- Emodin analog results in increased reactive oxygen species biosynthetic process, in K562 Cells (PMID 26169035)
- CAT protein affects the reaction [[Emodin affects reactive oxygen species metabolic process] which results in increased abundance of Reactive Oxygen Species], in Liver, Epithelial Cells, Cell Line, Transformed (PMID 34492313)
- Emodin affects reactive oxygen species metabolic process, in Liver, Epithelial Cells, Cell Line, Transformed (PMID 34492313)
- Emodin affects reactive oxygen species metabolic process, in Liver, Cell Line (PMID 34875353)
- Emodin affects reactive oxygen species metabolic process, in Hepatocytes, Cell Line, Transformed (PMID 34875353)
- [Emodin affects reactive oxygen species metabolic process] which results in increased abundance of Reactive Oxygen Species, in Liver, Epithelial Cells, Cell Line, Transformed (PMID 34492313)
- [Emodin affects reactive oxygen species metabolic process] which results in increased abundance of Reactive Oxygen Species, in Liver, Cell Line (PMID 34875353)
- [Emodin affects reactive oxygen species metabolic process] which results in increased abundance of Reactive Oxygen Species, in Hepatocytes, Cell Line, Transformed (PMID 34875353)
- Acetylcysteine inhibits the reaction [Emodin promotes the reaction [Arsenic Trioxide results in decreased regulation of mitochondrial membrane potential]], in HeLa Cells (PMID 14729614)
- Emodin affects regulation of mitochondrial membrane potential, in Hep G2 Cells (PMID 27032576)
- Emodin affects regulation of mitochondrial membrane potential, in Liver, Epithelial Cells, Cell Line, Transformed, Mitochondria (PMID 34492313)
- Emodin affects regulation of mitochondrial membrane potential, in Liver, Cell Line, Mitochondria (PMID 34875353)
- Emodin affects regulation of mitochondrial membrane potential, in Hepatocytes, Cell Line, Transformed, Mitochondria (PMID 34875353)
- Emodin promotes the reaction [Arsenic Trioxide results in decreased regulation of mitochondrial membrane potential], in HeLa Cells (PMID 14729614)
- 2-(4-morpholinyl)-8-phenyl-4H-1-benzopyran-4-one promotes the reaction [Emodin results in increased release of cytochrome c from mitochondria], in Hep G2 Cells (PMID 27032576)
- Emodin results in increased release of cytochrome c from mitochondria, in Hep G2 Cells (PMID 27032576)
- SB 203580 inhibits the reaction [Emodin results in increased release of cytochrome c from mitochondria], in Hep G2 Cells (PMID 27032576)
- U 0126 promotes the reaction [Emodin results in increased release of cytochrome c from mitochondria], in Hep G2 Cells (PMID 27032576)
- [Acetylcysteine results in increased xenobiotic metabolic process] which results in increased metabolism of Emodin, in Microsomes, Liver (PMID 27989148)
- [Acetylcysteine results in increased xenobiotic metabolic process] which results in increased metabolism of Emodin metabolite, in Microsomes, Liver (PMID 27989148)
- [alpha-naphthoflavone affects xenobiotic metabolic process] which affects the metabolism of Emodin, in Microsomes, Liver (PMID 34875353)
- [Ditiocarb affects xenobiotic metabolic process] which affects the metabolism of Emodin, in Microsomes, Liver (PMID 34875353)
- [Ketoconazole affects xenobiotic metabolic process] which results in decreased metabolism of Emodin, in Microsomes, Liver (PMID 34875353)
- [Quinidine affects xenobiotic metabolic process] which results in decreased metabolism of Emodin, in Microsomes, Liver (PMID 34875353)
